ADAMTSL2 (Homo sapiens): relations recorded in Comparative Toxicogenomics Database
Pathway Commons computed the links between genes from records about chemicals. Many just mean that two genes share a chemical or a treatment in the cited papers.

ADAMTSL2 is affected by 2,2',4,4',5,5'-hexachlorobiphenyl [PMID 23146750]; 2-methylcholine [PMID 21179406]; 3,3',4,4',5-pentachlorobiphenyl [PMID 23146750]; Aflatoxin B2 alpha [PMID 30157460]; Arsenic [PMID 25304211]; CGP 52608 [PMID 28238834]; S-(1,2-dichlorovinyl)-L-cysteine [PMID 35811015]; aflatoxin B1 [PMID 30157460]; all-trans-retinoic acid [PMID 23724009]; benzo[a]pyrene [PMID 27901495, 30157460]; doxorubicin [PMID 29803840]; ethylparaben [PMID 37690743]; lipopolysaccharide [PMID 35811015]; obeticholic acid [PMID 27939613]; perfluorooctanoic acid [PMID 23146750]; sodium arsenite [PMID 29301061, 37682722]; sunitinib [PMID 31533062]; toluene [PMID 26717081]; valproic acid [PMID 29154799].
ADAMTSL2 is in a complex with RORA.